MNXR196830: reaction in the MetaNetX namespace

Reaction: D-tagatopyranose (MNXM1364099) = D-tagatofuranose (MNXM4557)
Mass and charge balanced.
Compounds:
- D-tagatopyranose (MNXM1364099; chebi:4249), C6H12O6, charge 0, SMILES OCC1(O)OC[C@@H](O)[C@H](O)[C@@H]1O
- D-tagatofuranose (MNXM4557; chebi:49088), C6H12O6, charge 0, SMILES OC[C@H]1OC(O)(CO)[C@@H](O)[C@H]1O

The same reaction in each source database:
- ModelSEED rxn41316: D-tagatofuranose = D-Tagatose
